GPX4 (Homo sapiens): relations recorded in Recon X
The pairs below are inferred automatically from reactions and complexes. Any citations are for those, not for the pair itself.

GPX4 catalyses a step that follows the step catalysed by ACADM [PMID 12427732]; ACADS [PMID 12427732]; ACOX1 [PMID 7649996, 7775433, 9862787, 10407780, 10709654, 11356164 and 4 more]; ADH1A [PMID 4436331, 8460164, 15802613, 17015272, 17015273]; ADH1B [PMID 4436331, 8460164, 15802613, 17015272, 17015273]; ADH1C [PMID 4436331, 8460164, 15802613, 17015272, 17015273]; ADH4 [PMID 4436331, 8460164, 15802613, 17015272, 17015273]; ADH5 [PMID 4436331, 8460164, 15802613, 17015272, 17015273]; ADH6 [PMID 4436331, 8460164, 15802613, 17015272, 17015273]; ADH7 [PMID 4436331, 8460164, 15802613, 17015272, 17015273]; AOC1 [PMID 2051998, 3111885, 8920635, 9119395, 9131641, 9653080 and 10 more]; AOC2 [PMID 4156831, 8255365, 8920635, 9653080, 9924972, 10389141 and 8 more]; AOC3 [PMID 2051998, 3111885, 4156831, 7040832, 8255365, 8920635 and 19 more]; AOX1 [PMID 6380540, 11306106, 15802613, 17015272, 17015273]; BCKDHA [PMID 9665099, 11013238, 12427732]; BCKDHB [PMID 9665099, 11013238, 12427732]; CYP24A1 [PMID 11012668, 12427732]; DHFR [PMID 11569919, 15802613, 16143537, 17015272, 17015273]; DLD [PMID 9665099, 11013238, 12427732]; DUOX1 [PMID 15677770, 15802613, 15972824, 17015272, 17015273]; DUOX2 [PMID 15677770, 15802613, 15972824, 17015272, 17015273]; ENTPD1 [PMID 31912, 237878, 4380255, 8981046, 9621574, 10781871 and 8 more]; ENTPD2 [PMID 31912, 237878, 4380255, 8981046, 9621574, 10781871 and 4 more]; ENTPD3 [PMID 31912, 237878, 4380255, 8981046, 9621574, 10781871 and 8 more]; ENTPD8 [PMID 31912, 237878, 4380255, 8981046, 9621574, 10781871 and 8 more].
GPX4 catalyses a step that follows the step catalysed by EPHX2 [PMID 2377602, 3942774, 9837935, 10224163]; ESD [PMID 4436331, 7476373, 8460164, 15802613, 17015272, 17015273 and 1 more]; GSR [PMID 31912, 237878, 923580, 947404, 1569062, 2501828 and 18 more]; GSS [PMID 2501828, 6816802, 7476373, 7646467, 8428933, 8605014 and 10 more]; GSTK1 [PMID 2377602, 3942774, 8244977, 9380738, 9705753, 9755286 and 5 more]; GSTZ1 [PMID 2377602, 3942774, 8244977, 9380738, 9705753, 9755286 and 5 more]; HAGH [PMID 7476373, 8550579, 12427732, 15117945, 15802613, 17015272 and 2 more]; HMGCS1 [PMID 1643670, 8343533, 15802613, 16087479, 16756494, 17015272 and 2 more]; HMGCS2 [PMID 1643670, 8343533, 15802613, 16087479, 16756494, 17015272 and 2 more]; MAOA [PMID 4156831, 8255365, 8920635, 9653080, 9924972, 10389141 and 8 more]; MAOB [PMID 4156831, 8255365, 8920635, 9653080, 9924972, 10389141 and 8 more]; MECR [PMID 9639574, 12427732, 15802613, 15845418, 16600197, 17015272 and 1 more]; MGST1 [PMID 2377602, 3942774, 8244977, 9380738, 9705753, 9755286 and 5 more]; NME1 [PMID 1968061, 3511062, 15802613, 17015272, 17015273]; NME1-NME2 [PMID 1968061, 3511062, 15802613, 17015272, 17015273]; NME2 [PMID 1968061, 3511062, 15802613, 17015272, 17015273]; NME3 [PMID 1968061, 3511062, 15802613, 17015272, 17015273]; NME4 [PMID 1968061, 3511062, 15802613, 17015272, 17015273]; NME5 [PMID 1968061, 3511062, 15802613, 17015272, 17015273]; NME6 [PMID 1968061, 3511062, 15802613, 17015272, 17015273]; NME7 [PMID 1968061, 3511062, 15802613, 17015272, 17015273]; PECR [PMID 9639574, 12427732, 15802613, 15845418, 16600197, 17015272 and 1 more]; PKLR [PMID 1968061, 3511062, 15802613, 17015272, 17015273]; PKM [PMID 1968061, 3511062, 15802613, 17015272, 17015273]; PNPO [PMID 6380540, 15182361, 15802613, 17015272, 17015273].
GPX4 catalyses a step that follows the step catalysed by PRDX6 [PMID 9164836, 9665099, 10600166, 10753880, 11013238, 15802613 and 2 more]; SLC7A9 [PMID 11076394, 11076396, 14579113, 15802613, 17015272, 17015273]; SOD1 [PMID 1332049, 3889846, 15802613, 17015272, 17015273]; SOD2 [PMID 9376114, 12427732, 12649272].
GPX4 catalyses a step that precedes the step catalysed by ABTB2 [PMID 1657986, 12054464, 15802613, 17015272, 17015273]; ADH1A [PMID 4436331, 8460164, 15802613, 17015272, 17015273]; ADH1B [PMID 4436331, 8460164, 15802613, 17015272, 17015273]; ADH1C [PMID 4436331, 8460164, 15802613, 17015272, 17015273]; ADH4 [PMID 4436331, 8460164, 15802613, 17015272, 17015273]; ADH5 [PMID 4436331, 8460164, 15802613, 17015272, 17015273]; ADH6 [PMID 4436331, 8460164, 15802613, 17015272, 17015273]; ADH7 [PMID 4436331, 8460164, 15802613, 17015272, 17015273]; BCKDHA [PMID 9665099, 11013238, 12427732]; BCKDHB [PMID 9665099, 11013238, 12427732]; CAT [PMID 1657986, 3755525, 12054464, 12427732, 15802613, 17015272 and 1 more]; DHFR [PMID 11569919, 15802613, 16143537, 17015272, 17015273]; DLD [PMID 9665099, 11013238, 12427732]; ENTPD1 [PMID 31912, 237878, 4380255, 8981046, 9621574, 10781871 and 4 more]; ENTPD2 [PMID 31912, 237878, 4380255, 8981046, 9621574, 10781871 and 4 more]; ENTPD3 [PMID 31912, 237878, 4380255, 8981046, 9621574, 10781871 and 4 more]; ENTPD8 [PMID 31912, 237878, 4380255, 8981046, 9621574, 10781871 and 4 more]; EPHX2 [PMID 2377602, 3942774, 9837935, 10224163]; EPX [PMID 10464338, 15802613, 17015272, 17015273]; ESD [PMID 4436331, 8460164, 15802613, 17015272, 17015273]; GGT1 [PMID 15469854, 15802613, 17015272, 17015273]; GLO1 [PMID 7684374, 8449929, 15802613, 17015272, 17015273]; GSR [PMID 31912, 237878, 923580, 947404, 2501828, 4380255 and 22 more]; GSTK1 [PMID 2377602, 3942774, 8244977, 9380738, 9705753, 9755286 and 5 more]; GSTZ1 [PMID 2377602, 3942774, 8244977, 9380738, 9705753, 9755286 and 5 more].
GPX4 catalyses a step that precedes the step catalysed by HMGCS1 [PMID 1643670, 8343533, 15802613, 16087479, 16756494, 17015272 and 2 more]; HMGCS2 [PMID 1643670, 8343533, 15802613, 16087479, 16756494, 17015272 and 2 more]; MECR [PMID 9639574, 12427732, 15802613, 15845418, 16600197, 17015272 and 1 more]; MGST1 [PMID 2377602, 3942774, 8244977, 9380738, 9705753, 9755286 and 5 more]; NME1 [PMID 1968061, 3511062, 15802613, 17015272, 17015273]; NME1-NME2 [PMID 1968061, 3511062, 15802613, 17015272, 17015273]; NME2 [PMID 1968061, 3511062, 15802613, 17015272, 17015273]; NME3 [PMID 1968061, 3511062, 15802613, 17015272, 17015273]; NME4 [PMID 1968061, 3511062, 15802613, 17015272, 17015273]; NME5 [PMID 1968061, 3511062, 15802613, 17015272, 17015273]; NME6 [PMID 1968061, 3511062, 15802613, 17015272, 17015273]; NME7 [PMID 1968061, 3511062, 15802613, 17015272, 17015273]; PECR [PMID 9639574, 12427732, 15802613, 15845418, 16600197, 17015272 and 1 more]; PKLR [PMID 1968061, 3511062, 15802613, 17015272, 17015273]; PKM [PMID 1968061, 3511062, 15802613, 17015272, 17015273]; PNPO [PMID 6380540, 15182361, 15802613, 17015272, 17015273]; PRDX6 [PMID 9164836, 9665099, 10600166, 10753880, 11013238, 15802613 and 2 more]; SLC7A9 [PMID 11076394, 11076396, 14579113, 15802613, 17015272, 17015273].
GPX4 controls consumption of (5Z,9E,14Z)-(8xi,11R,12S)-11,12-epoxy-8-hydroxyicosa-5,9,14-trienoate [PMID 2377602, 3942774, 9837935, 10224163]; glutathionate(1-) [PMID 2501828, 6816802, 7476373, 8428933, 8605014, 10549853 and 9 more]; glutathione disulfide(2-) [PMID 12427732, 15802613, 17015272, 17015273]; hydrogen peroxide [PMID 12427732, 15802613, 17015272, 17015273].
GPX4 controls production of (5Z,9E,14Z)-(8xi,11R,12S)-11,12-epoxy-8-hydroxyicosa-5,9,14-trienoate [PMID 2377602, 3942774, 9837935, 10224163]; glutathionate(1-) [PMID 12427732, 15802613, 17015272, 17015273]; glutathione disulfide(2-) [PMID 2501828, 6816802, 7476373, 8428933, 8605014, 10549853 and 9 more]; hydrogen peroxide [PMID 12427732, 15802613, 17015272, 17015273].